# RPL37A
Organism: Homo sapiens
Identifier: P61513
Protein name: Large ribosomal subunit protein eL43

Regulation collected from pathway and interaction resources:
MAP3K1 (Mitogen-activated protein kinase kinase kinase 1) acts on RPL37A [PhosphoPoint, SPIKE; PMID 14743216, 17145710]
AR (Androgen receptor) regulates transcription of RPL37A [HTRIdb; PMID 20610535]
Binding partners, no direction known: LRIF1 [HPRD, SPIKE; PMID 16169070]; MAGEA6 [HuRI, IntAct; PMID 25416956, 32296183]

Intercellular roles and location: ecm, intracellular